Paracrine of the hedgehog signaling pathway
Mechanisms and therapeutic potential of the hedgehog signaling pathway in cancer. Ge Cong, et al. Cell Death Discov. 2025;11(NA). PMC11791101, F3

A Paracrine Signaling: Stroma cells release HH ligands (SHH, IHH, DHH), which bind to the Ptch1 receptor on the cancer cell. This binding inhibits Ptch1, allowing Smo to become active. Active Smo leads to the activation of Gli transcription factors (Gli-A), which then translocate into the nucleus to promote the transcription of target genes. B Reverse Paracrine Signaling: Cancer cells release HH ligands (SHH, IHH, DHH), which bind to the Ptch1 receptor on the stroma cell. This binding inhibits Ptch1, allowing Smo to become active in the stroma cell. Active Smo then leads to the activation of Gli transcription factors (Gli-A), which then translocate into the nucleus to promote the transcription of target genes. Created with BioRender.com

Automatic matches of the figure's words to Homo sapiens gene names (unchecked): NGF, KIF7, BOC, GAS1, SMO, GAST, SUFU, BCL2, PTCH2, CCNE1, CCND2, JAG1, MYCN, FOXM1, FGF4
